hypothetical protein (PA3505)

Organism: Pseudomonas aeruginosa PAO1
Location: Cytoplasmic
General function: NADP catabolic process, pyridine nucleotide biosynthetic process, oxidation-reduction process, NAD biosynthetic process
Specific function: aspartate dehydrogenase activity, NADP binding, oxidoreductase activity

Reactions:
L-aspartate + Water + NAD-P-OR-NOP => oxaloacetate + Ammonium + NADH-P-OR-NOP + Hydrogen ion

Gene Ontology:
Function: aspartate dehydrogenase activity; NADP binding; oxidoreductase activity
Process: NADP catabolic process; pyridine nucleotide biosynthetic process; oxidation-reduction process; NAD biosynthetic process